Terpenoid backbone biosynthesis in Acinetobacter baumannii AB0057
Subsystem of Curated model of A. baumannii AB0057 (BioModels MODEL2406250011), a genome-scale metabolic model of Acinetobacter baumannii AB0057. It holds 15 reactions and 8 genes.

- Glyceraldehyde 3-phosphate + H+ + pyruvate -> CO2 + 1-deoxy-D-xylulose 5-phosphate in the cytoplasm. 1-deoxy-D-xylulose 5-phosphate synthase (EC 4.1.3.37, 2.2.1.7), encoded by 480119.5.peg.3420.
- 1-deoxy-D-xylulose 5-phosphate + H+ + NADPH <-> 2-C-methyl-D-erythritol 4-phosphate + NADP+ in the cytoplasm. 1-deoxy-D-xylulose reductoisomerase, reversible (EC 1.1.1.267), encoded by g.1744.peg.1260.
- 2-C-methyl-D-erythritol 4-phosphate + CTP + H+ -> 4-(cytidine 5-diphospho)-2-C-methyl-D-erythritol + Diphosphate in the cytoplasm. 2-C-methyl-D-erythritol 4-phosphate cytidylyltransferase (EC 2.7.7.60), encoded by g.1744.peg.1094.
- 4-(cytidine 5-diphospho)-2-C-methyl-D-erythritol + ATP -> 2-phospho-4-(cytidine 5-diphospho)-2-C-methyl-D-erythritol + ADP + H+ in the cytoplasm. 4-(cytidine 5'-diphospho)-2-C-methyl-D-erythritol kinase (EC 2.7.1.148), encoded by g.1744.peg.3137.
- 2-phospho-4-(cytidine 5-diphospho)-2-C-methyl-D-erythritol -> 2-C-methyl-D-erythritol 2,4-cyclodiphosphate + CMP in the cytoplasm. 2-C-methyl-D-erythritol 2,4-cyclodiphosphate synthase (EC 4.6.1.12), encoded by g.1744.peg.1936.
- 2-C-methyl-D-erythritol 2,4-cyclodiphosphate + NADH -> 1-hydroxy-2-methyl-2-(E)-butenyl 4-diphosphate + H2O + NAD+ in the cytoplasm. 2C-methyl-D-erythritol 2,4 cyclodiphosphate dehydratase (EC 1.17.7.1), encoded by g.1744.peg.3176.
- 1-hydroxy-2-methyl-2-(E)-butenyl 4-diphosphate + H+ + NADH -> Dimethylallyl diphosphate + H2O + NAD+ in the cytoplasm. 1-hydroxy-2-methyl-2-(E)-butenyl 4-diphosphate reductase (dmpp) (EC 1.17.1.2), encoded by g.1744.peg.2534.
- 1-hydroxy-2-methyl-2-(E)-butenyl 4-diphosphate + H+ + NADPH <-> Dimethylallyl diphosphate + H2O + NADP+ in the cytoplasm. 4-hydroxy-3-methylbut-2-enyl diphosphate reductase (NADP), reversible (EC 1.17.1.2), encoded by g.1744.peg.2534.
- 1-hydroxy-2-methyl-2-(E)-butenyl 4-diphosphate + H+ + NADH -> H2O + Isopentenyl diphosphate + NAD+ in the cytoplasm. 1-hydroxy-2-methyl-2-(E)-butenyl 4-diphosphate reductase (ipdp) (EC 1.17.1.2), encoded by g.1744.peg.2534.
- 2-trans,6-trans,10-trans-geranylgeranyl diphosphate(3-) + Isopentenyl diphosphate -> all-trans-Pentaprenyl diphosphate + Diphosphate in the cytoplasm. Geranylgeranyltranstransferase (EC 2.5.1.81), encoded by g.1744.peg.2900.
- Isopentenyl diphosphate + all-trans-Pentaprenyl diphosphate -> all-trans-Hexaprenyl diphosphate + Diphosphate in the cytoplasm. Trans pentaprenyltranstransferase (EC 2.5.1.90, 2.5.1.-), encoded by g.1744.peg.2900.
- all-trans-Hexaprenyl diphosphate + Isopentenyl diphosphate -> all-trans-Heptaprenyl diphosphate + Diphosphate in the cytoplasm. Trans-hexaprenyltranstransferase (EC 2.5.1.30, 2.5.1.-), encoded by g.1744.peg.2900.
- all-trans-Heptaprenyl diphosphate + Isopentenyl diphosphate -> all-trans-Octaprenyl diphosphate + Diphosphate in the cytoplasm. Octaprenyl pyrophosphate synthase (EC 2.5.1.90), encoded by g.1744.peg.2900.
- Farnesyl diphosphate + 4 Isopentenyl diphosphate -> all-trans-Heptaprenyl diphosphate + 4 Diphosphate in the cytoplasm. Prenyl transferase (EC 2.5.1.30), no gene assigned.
- 1-hydroxy-2-methyl-2-(E)-butenyl 4-diphosphate + H+ + NADPH -> H2O + Isopentenyl diphosphate + NADP+ in the cytoplasm. isopentenyl-diphosphateNAD(P)+ oxidoreductase (EC 1.17.1.2), encoded by g.1744.peg.2534.

Genes: g.1744.peg.3137, g.1744.peg.2534, g.1744.peg.1260, 480119.5.peg.3420, g.1744.peg.2900, g.1744.peg.3176, g.1744.peg.1936, g.1744.peg.1094